null: innate immunity interactions
Curated in InnateDB. Organism: Homo sapiens.

- Crebbp interacts with null (physical association). anti tag coimmunoprecipitation, epithelial cell, embryonic kidney cell line, PMID 11585930
- Crebbp physically interacts with null (physical interaction). pull down, PMID 11585930
- PBX1 interacts with null (physical association). anti tag coimmunoprecipitation, PMID 7729685
- null interacts with EGR1 (physical association). chromatin immunoprecipitation assay, prostate cancer cell line, PMID 19032775
- null interacts with EGR1 (physical association; null dna). chromatin immunoprecipitation assay, lymphocyte, chronic myeloid leukemia cell line, PMID 20811575
- null interacts with EZH2 (physical association). chromatin immunoprecipitation assay, squamous epithelial cell, lung adenocarcinoma cell line, PMID 24853421